Pathway figure: Immune dysregulation at the maternal–fetal interface
Paper: Toxoplasma gondii as a Direct Cause of Reproductive Dysfunction: Dual Threats to Male and Female Fertility. Muhammad Farhab, et al. Vet Sci. 2026 May;13(5). PMC13211466, F1
Candidate Homo sapiens genes, from OCR of the figure and alias matching: IL10, FOXP3, TNF, KIR2DL4, FOXO1, AHR, SOCS3

Caption: Immune dysregulation at the maternal–fetal interface. Toxoplasma gondii disrupts decidual immune homeostasis through coordinated dysregulation of multiple cell populations. In normal pregnancy (left), the decidua contains three pregnancy-supportive immune populations: (1) CD56bright dNK cells (light blue circle)—non-cytotoxic, cytokine-secreting natural killer cells that support vascular remodeling; (2) M2 dMφ (green circle)—alternatively activated decidual macrophages with anti-inflammatory, tissue-repair functions; and (3) FOXP3+ Tregs (yellow circle)—regulatory T cells that maintain maternal–fetal tolerance. During T. gondii infection (right), all three populations are altered, and the parasite appears directly. The red circle with a white cross represents T. gondii tachyzoites replicating in decidual/trophoblast tissue. The dark blue circle labeled CD56dimCD16+ dNK represents cytotoxic decidual NK cells that secrete granzyme B and perforin, killing trophoblast cells. The light red/pink circle labeled M1 iNOS+ dMφ represents pro-inflammatory M1 macrophages that produce iNOS, TNF-α, and IL-12, driving local inflammation. The yellow circle with a red “X” represents apoptotic FOXP3+ Tregs (caspase-3/8-mediated), indicating loss of immune suppression. White damage lines (//) on the trophoblast layer indicate infection-induced tissue injury. Symbols: ↑ = increased expression/abundance (e.g., IFN-γ, TNF-α, granzyme B); ↓ = decreased expression/abundance (e.g., IL-10, TGF-β). → = proceed to. Bottom panel (molecular mechanisms): Parasite effector molecules (e.g., TgROP18) and disrupted host pathways (e.g., LSD1/SNAIL1, JNK/FOXO1, PI3K/AKT, JAK-STAT, Trem2-Syk-PI3K, PPARγ-STAT6, SOCS3-IDO-Kyn/AhR) are shown. The teal box summarizes single-cell RNA-seq findings: 279 (dNK), 312 (dMφ), and 380 (decidual T cells) differentially expressed genes; 17 altered immune cell clusters; 21 novel molecules identified. Legend (upper right): Quick reference for T. gondii, cytotoxic dNK, M1 macrophage, and apoptosis symbols
